MNXR99988: Hydrolysis of galactomannan

Reaction: 3 D-mannose + D-Galactose = Galactomannan(n=4 repeat units mannose, alpha-1,4 man) + 3 H2O
Not balanced or not checked.
Compounds:
- D-mannose (MNXM1364107; chebi:4208), C6H12O6, charge 0, SMILES OC[C@H]1OC(O)[C@@H](O)[C@@H](O)[C@@H]1O
- D-Galactose (MNXM1364488; biggM:gal), C6H12O6, charge 0, SMILES OC[C@H]1O[C@H](O)[C@H](O)[C@@H](O)[C@H]1O
- Galactomannan(n=4 repeat units mannose, alpha-1,4 man) (MNXM146567; biggM:galman4)
- H2O (WATER; mnx:WATER), H2O, charge 0, SMILES [H]O[H]

The same reaction in each source database:
- BiGG GALMAN4 (Hydrolysis of galactomannan): D-Galactose + 3 D-Mannose = 3 H2O H2O + Galactomannan(n=4 repeat units mannose, alpha-1,4 man)
